Organism: Homo sapiens
Source: DIANA-TarBase

Experimentally supported targets (15):
- ADM (adrenomedullin)
- BRD10 (bromodomain containing 10)
- CARNMT1 (carnosine N-methyltransferase 1)
- ECE1 (endothelin converting enzyme 1)
- EPG5 (ectopic P-granules 5 autophagy tethering factor)
- FHL1 (four and a half LIM domains 1)
- LAMC1 (laminin subunit gamma 1)
- NCBP1 (nuclear cap binding protein subunit 1)
- RBM4 (RNA binding motif protein 4)
- SENP6 (SUMO specific peptidase 6)
- SF3B2 (splicing factor 3b subunit 2)
- SMARCE1 (SWI/SNF related BAF chromatin remodeling complex subunit E1)
- TJP1 (tight junction protein 1)
- UBA1 (ubiquitin like modifier activating enzyme 1)
- UBR1 (ubiquitin protein ligase E3 component n-recognin 1)

microRNA: hsa-miR-675-3p
